Amino sugar and nucleotide sugar metabolism in Acinetobacter baumannii AB5075
Subsystem of Curated model of A. baumannii AB5075 (BioModels MODEL2406250009), a genome-scale metabolic model of Acinetobacter baumannii AB5075. It holds 18 reactions and 15 genes.
The model assigns no subsystems; reactions are grouped by the KEGG pathway of their KEGG reaction, so a group may be only a fragment of its pathway.

1. N-acetylglucosamine kinase (ACGAMK), EC 2.7.1.59
   N-Acetyl-D-glucosamine + ATP => N-Acetyl-D-glucosamine 6-phosphate + ADP + H+  (cytosol)

2. N-acetylglucosamine-6-phosphate deacetylase (AGDC), EC 3.5.1.25
   N-Acetyl-D-glucosamine 6-phosphate + H2O => Acetate + D-Glucosamine 6-phosphate  (cytosol)

3. Phosphoglucosamine mutase (PGAMT), EC 5.4.2.10
   D-Glucosamine 1-phosphate <=> D-Glucosamine 6-phosphate  (cytosol)
   Genes: ABUW_0163

4. N-acetylmannosamine 6-phosphate epimerase (AMANAPEr), EC 5.1.3.9
   N-Acetyl-D-mannosamine 6-phosphate <=> N-Acetyl-D-glucosamine 6-phosphate  (cytosol)

5. N-acetylmuramate 6-phosphate hydrolase (ACM6PH), EC 4.2.1.126
   N-acetylmuramate 6-phosphate + H2O => N-Acetyl-D-glucosamine 6-phosphate + D-Lactate  (cytosol)

6. N-Acetylneuraminate lyase (ACNML), EC 4.1.3.3
   N-Acetylneuraminate => N-Acetyl-D-mannosamine + Pyruvate  (cytosol)

7. N-acetyl-D-mannosamine kinase (AMANK), EC 2.7.1.60
   N-Acetyl-D-mannosamine + ATP => N-Acetyl-D-mannosamine 6-phosphate + ADP + H+  (cytosol)

8. UTP-glucose-1-phosphate uridylyltransferase (irreversible) (GALUi), EC 2.7.7.9, 2.7.7.64
   D-Glucose 1-phosphate + H+ + UTP => Diphosphate + UDPglucose  (cytosol)
   Genes: ABUW_3819

9. UDPglucose 4-epimerase (UDPG4E), EC 5.1.3.2
   UDPglucose <=> UDPgalactose  (cytosol)
   Genes: ABUW_3816 or ABUW_3024 or ABUW_1937 or ABUW_3767 or ABUW_3820

10. UDPglucose 6-dehydrogenase (UDPGD), EC 1.1.1.22
   H2O + 2 NAD+ + UDPglucose => 3 H+ + 2 NADH + UDP-D-glucuronate  (cytosol)
   Genes: ABUW_3818

11. UDP-glucuronate C-4'' decarboxylase (UDPGDC), EC 1.1.1.305
   NAD+ + UDP-D-glucuronate => CO2 + NADH + UDP-4-keto-pyranose  (cytosol)

12. UDP-4''-ketopentose:UDP-4-amino-4-deoxy-L-arabinose aminotransferase (UDPKAAT), EC 2.6.1.87
   L-Glutamate + UDP-4-keto-pyranose <=> 2-Oxoglutarate + Uridine 5''-diphospho-{beta}-4-deoxy-4-amino-L-arabinose  (cytosol)
   Genes: ABUW_3821

13. Hexokinase (D-mannose:ATP) (HEX4), EC 2.7.1.7, 2.7.1.1
   ATP + D-Mannose => ADP + H+ + D-Mannose 6-phosphate  (cytosol)

14. Phosphomannomutase (PMANM), EC 5.4.2.8
   D-Mannose 1-phosphate <=> D-Mannose 6-phosphate  (cytosol)
   Genes: ABUW_3041 or ABUW_3815

15. Mannose-1-phosphate guanylyltransferase (GDP) (MAN1PT2), EC 2.7.7.22
   GDP + H+ + D-Mannose 1-phosphate => GDP-D-mannose + Phosphate  (cytosol)
   Genes: ABUW_2265

16. UDP-N-acetyl-D-glucosamine 2-epimerase (Hydrolysis) (UAG2EMA), EC 5.1.3.7, 3.2.1.183, 5.1.3.14
   H2O + UDP-N-acetyl-D-glucosamine => N-Acetyl-D-mannosamine + H+ + UDP  (cytosol)
   Genes: ABUW_1061

17. UDP-N-acetylglucosamine 1-carboxyvinyltransferase (UAGCVT), EC 2.5.1.7
   Phosphoenolpyruvate + UDP-N-acetyl-D-glucosamine => Phosphate + UDP-N-acetyl-3-O-(1-carboxyvinyl)-D-glucosamine  (cytosol)
   Genes: ABUW_3250

18. UDP-N-acetylenolpyruvoylglucosamine reductase (UAPGR), EC 1.3.1.98
   H+ + NADPH + UDP-N-acetyl-3-O-(1-carboxyvinyl)-D-glucosamine => NADP+ + UDP-N-acetylmuramate  (cytosol)
   Genes: ABUW_1687

Genes: ABUW_3819, ABUW_2265, ABUW_0163, ABUW_3041, ABUW_3815, ABUW_1061, ABUW_3250, ABUW_1687, ABUW_3816, ABUW_3024, ABUW_1937, ABUW_3767, ABUW_3820, ABUW_3818, ABUW_3821